SAAL1 (serum amyloid A-like 1)
Signalling relations curated in SPIKE. Organism: Homo sapiens.

- Upstream: ATM regulates (effect not stated) SAAL1 by phosphorylation [Matsuoka 2007, PMID 17525332]
- Interacts with: PHLDA3 (Y2H) [PMID 17145710]; MARK3 (Y2H) [PMID 16169070, 17145710]